Sensor protein evgS (evgS, b2370, UniProt P30855)

Organism: Escherichia coli K-12 MG1655
EC: 2.7.13.3
Location: Cell inner membrane; Multi-pass membrane protein (Probable)
General function: Amino acid transport and metabolism
Specific function: Member of the two-component regulatory system evgS/evgA. Phosphorylates evgA via a four-step phosphorelay in response to environmental signals